# Purine regulon

Organism: Oceanobacillus iheyensis HTE831
Source: RegPrecise 3
Regulator type: RNA regulatory element
Size: 16 genes in 4 operons
Method: comparative genomics reconstruction; positions are relative to the first gene's start codon

Regulated operons:
- pbuG. Element: GATGTAATTGAATAG... at -196 (score 71.6). Genes: pbuG (OB0723): Hypoxanthine/guanine permease PbuG.
- purE-purK-purB-purC-purS-purQ-purL-purF-purM-purN-purH-purD. Element: CGACAATTGAAAATG... at -279 (score 79.8). Genes: purE (OB0739): Phosphoribosylaminoimidazole carboxylase catalytic subunit (EC 4.1.1.21); purK (OB0740): Phosphoribosylaminoimidazole carboxylase ATPase subunit (EC 4.1.1.21); purB (OB0741): Adenylosuccinate lyase (EC 4.3.2.2); purC (OB0742): Phosphoribosylaminoimidazole-succinocarboxamide synthase (EC 6.3.2.6); purS (OB0743): Phosphoribosylformylglycinamidine synthase, PurS subunit (EC 6.3.5.3); purQ (OB0744): Phosphoribosylformylglycinamidine synthase, glutamine amidotransferase subunit (EC 6.3.5.3); purL (OB0745): Phosphoribosylformylglycinamidine synthase, synthetase subunit (EC 6.3.5.3); purF (OB0746): Amidophosphoribosyltransferase (EC 2.4.2.14); purM (OB0747): Phosphoribosylformylglycinamidine cyclo-ligase (EC 6.3.3.1); purN (OB0748): Phosphoribosylglycinamide formyltransferase (EC 2.1.2.2); purH (OB0749): IMP cyclohydrolase (EC 3.5.4.10) / Phosphoribosylaminoimidazolecarboxamide formyltransferase (EC 2.1.2.3); purD (OB0750): Phosphoribosylamine--glycine ligase (EC 6.3.4.13).
- guaA. Element: AATTTTTATCCAATG... at -320 (score 75.4). Genes: guaA (OB0716): GMP synthase [glutamine-hydrolyzing] (EC 6.3.5.2).
- xpt-pbuX. Element: AACCTTATATATAGT... at -219 (score 85.9). Genes: xpt (OB1061): Xanthine phosphoribosyltransferase (EC 2.4.2.22); pbuX (OB1062): Xanthine permease.

Biological process: Purine metabolism
Effector: Adenine; Guanine
Regulator family: RF00167
Regulog: Purine - Bacillales
